Pathway figure: PKA and Epac1 Reduce Nek7 to Block the NLRP3 Inflammasome Proteins in the Retinal Vasculature
Paper: PKA and Epac1 Reduce Nek7 to Block the NLRP3 Inflammasome Proteins in the Retinal Vasculature. Li Liu, et al. Invest Ophthalmol Vis Sci. 2022 Jan;63(1):14. PMC8762717, F9
Automatic matches of the figure's words to Homo sapiens gene names (unchecked): NEK7, NLRP3, IL1B

Caption: PKA and Epac1 regulated Nek7/NLRP3 signaling proteins. The schematic depicts the signaling pathway of PKA and Epac1 inhibition of Nek7 and NLRP3 signaling proteins to reduce retinal inflammation.
